oridonin
Mus musculus, Comparative Toxicogenomics Database, MeSH C011959

Interactions in context:
- oridonin analog inhibits the reaction [IFNG protein results in increased phosphorylation of STAT3 protein] (PMID 31594861)

Effects on cell and tissue processes:
- oridonin results in increased cell death, in Fibroblasts, Cell Line, Tumor (PMID 23000518)
- pifithrin inhibits the reaction [oridonin results in increased cell death], in Fibroblasts, Cell Line, Tumor (PMID 23000518)
- oridonin inhibits the reaction [INS protein results in increased establishment of protein localization to plasma membrane], in 3T3-L1 Cells (PMID 30591588)
- oridonin inhibits the reaction [[INS protein results in increased establishment of protein localization to plasma membrane] which affects the localization of SLC2A4 protein], in 3T3-L1 Cells (PMID 30591588)
